Organism: Rattus norvegicus
Source: PhosphoSitePlus regulatory sites

Modified sites with a known effect (2):
- T183 phosphorylation: AGTSFMMtPYVVTRY | domain Pkinase | process: apoptosis, induced; signaling pathway regulation | note: JNK/PI3K/Akt pathway | PMID 24481440
- Y185 phosphorylation: TSFMMTPyVVTRYYR | domain Pkinase | process: apoptosis, induced; signaling pathway regulation | note: JNK/PI3K/Akt pathway | PMID 24481440

Protein: Mapk8 (mitogen-activated protein kinase 8)
Protein type: EC 2.7.11.24; KINASE; Kinase, protein; Protein kinase, CMGC; Protein kinase, Ser/Thr (non-receptor)
UniProt: P49185
